Cysteine and methionine metabolism in Zea mays
Subsystem of Published model iRS1563, a genome-scale metabolic model of Zea mays. It holds 32 reactions and 62 genes.
The model file names no subsystems; reactions are grouped by the subsystem or pathway that their identifiers have in BiGG, VMH, KEGG or MetaCyc, so a group may be only a fragment of its pathway.

1. ATP:L-methionine S-adenosyltransferase
   Orthophosphate + Diphosphate + S-Adenosyl-L-methionine + H+ -> H2O + ATP + L-Methionine  (cytoplasm)
   Genes: LOC103634608 [GRMZM2G124209] or LOC103634608 [GRMZM2G124209]

2. 2-keto-4-methylthiobutyrate transamination
   L-Glutamate + 4-Methylthio-2-oxobutanoic acid <-> 2-Oxoglutarate + L-Methionine  (cytoplasm)
   Genes: LOC732747 [GRMZM2G003853]

3. L-Cysteine:2-oxoglutarate aminotransferase
   2-Oxoglutarate + L-Cysteine <-> L-Glutamate + Mercaptopyruvate  (cytoplasm)
   Genes: LOC100282098 [GRMZM2G027886]

4. L-Cysteate:2-oxoglutarate aminotransferase
   2-Oxoglutarate + L-Cysteate <-> L-Glutamate + 3-Sulfopyruvate  (cytoplasm)
   Genes: LOC100383569 [GRMZM2G136283]

5. L-Cysteine:2-oxoglutarate aminotransferase
   DL-Glutamate + Mercaptopyruvate -> 2-Oxoglutarate + L-Cysteine  (cytoplasm)
   Genes: LOC100279867 [GRMZM2G139689]

6. L-Cysteine hydrogen-sulfide-lyase (deaminating; pyruvate-forming)
   H2O + L-Cysteine <-> NH3 + Pyruvate + Hydrogen sulfide  (cytoplasm)
   Genes: LOC100274057 [GRMZM2G178859]

7. O-acetyl-L-homoserine:hydrogen sulfide S-(3-amino-3-carboxypropyl)transferase; O-acetyl-L-homoserine acetate-lyase (adding hydrogen sulfide)
   Hydrogen sulfide + O-Acetyl-L-homoserine <-> Acetate + L-Homocysteine  (cytoplasm)
   Genes: ACG39857

8. O3-acetyl-L-serine:hydrogen-sulfide 2-amino-2-carboxyethyltransferase; O3-acetyl-L-serine acetate-lyase (adding hydrogen sulfide)
   Acetate + L-Cysteine -> Hydrogen sulfide + O-Acetyl-L-serine  (cytoplasm)
   Genes: LOC103630432 [GRMZM2G059285]

9. O-acetyl-L-homoserine acetate-lyase (L-homocysteine forming)
   Acetate + H+ + Sulfite + L-Homocysteine + Thioredoxin disulfide -> Thiosulfate + Thioredoxin + O-Acetyl-L-homoserine  (cytoplasm)
   Genes: LOC100285676 [GRMZM2G104070] and LOC100285676 [GRMZM2G104070] and LOC100285676 [GRMZM2G104070] and LOC100285676 [GRMZM2G104070] and LOC100285676 [GRMZM2G104070] and LOC100285676 [GRMZM2G104070]

10. S-Adenosyl-L-methionine:L-homocysteine S-methyltransferase
   S-Adenosyl-L-methionine + L-Homocysteine -> S-Adenosyl-L-homocysteine + L-Methionine  (cytoplasm)
   Genes: LOC542598 [GRMZM2G415359] or LOC542598 [GRMZM2G415359] or LOC542598 [GRMZM2G415359]

11. S-Adenosyl-L-homocysteine hydrolase
   H2O + S-Adenosyl-L-homocysteine -> L-Homocysteine + Adenosine  (cytoplasm)
   Genes: (LOC100282652 [GRMZM2G113191] or LOC100384578 [GRMZM2G113165]) or (LOC100275493 [GRMZM2G121878] or LOC100283312 [GRMZM2G145101] or LOC100275493 [GRMZM2G121878] or LOC100384165 [GRMZM2G164182]) or (LOC100280638 [GRMZM2G087259] or LOC100280638 [GRMZM2G087259] or LOC100282652 [GRMZM2G113191]) or GRMZM2G348512

12. 5-Methyltetrahydrofolate:L-homocysteine S-methyltransferase
   L-Homocysteine + 5-Methyltetrahydrofolate -> L-Methionine + Tetrahydrofolate  (cytoplasm)
   Genes: GRMZM2G454425

13. O4-succinyl-L-homoserine:hydrogen sulfide S-(3-amino-3-carboxypropyl)transferase; O-succinyl-L-homoserine succinate-lyase (adding hydrogen sulfide)
   Sulfide + O-Succinyl-L-homoserine <-> Succinate + L-Homocysteine  (cytoplasm)

14. O-Succinyl-L-homoserine succinate-lyase (deaminating; 2-oxobutanoate-forming)
   H2O + O-Succinyl-L-homoserine <-> NH3 + Succinate + 2-Oxobutanoate  (cytoplasm)
   Genes: LOC103638134 [GRMZM2G396553] or LOC103638134 [GRMZM2G396553]

15. 5-Methyltetrahydropteroyltri-L-glutamate:L-homocysteine S-methyltransferase
   L-Homocysteine + 5-Methyltetrahydropteroyltri-L-glutamate -> L-Methionine + Tetrahydropteroyltri-L-glutamate  (cytoplasm)
   Genes: an1 [GRMZM2G081554]

16. L-cysteine:NAD+ oxidoreductase; NADH:L-cystine oxidoreductase
   NAD+ + 2 L-Cysteine <-> NADH + H+ + L-Cystine  (cytoplasm)
   Genes: LOC100272982 [GRMZM2G013726]

17. Coenzyme A:oxidized-glutathione oxidoreductase
   Sulfate + H+ + L-Cystine <-> L-Cysteine + S-Sulfo-L-cysteine  (cytoplasm)
   Genes: LOC100144301 [GRMZM2G048821]

18. L-Cysteine:oxygen oxidoreductase
   Oxygen + L-Cysteine <-> H+ + 3-Sulfino-L-alanine  (cytoplasm)
   Genes: LOC100273486 [GRMZM2G344476]

19. rxn01905
   H2O + NAD+ + 3-Sulfino-L-alanine <-> NADH + NH3 + H+ + 3-Sulfinylpyruvate  (cytoplasm)
   Genes: LOC100284572 [GRMZM2G146437]

20. 3-Mercaptolactate:NAD+ oxidoreductase
   NADH + H+ + Mercaptopyruvate -> NAD+ + 3-Mercaptolactate  (cytoplasm)
   Genes: NP_001150176

21. S-adenosyl-L-methionine carboxy-lyase [(5-deoxy-5-adenosyl)(3-aminopropyl)methylsulfonium-forming]
   S-Adenosyl-L-methionine -> CO2 + S-Adenosylmethioninamine  (cytoplasm)
   Genes: LOC100382527 [GRMZM2G030628] or LOC100384174 [GRMZM2G086882]

22. S-adenosylmethioninamine:putrescine 3-aminopropyltransferase
   Putrescine + S-Adenosylmethioninamine -> H+ + 5'-Methylthioadenosine + Spermidine  (cytoplasm)

23. Methylthioadenosine methylthioribohydrolase
   H2O + 5'-Methylthioadenosine <-> Adenine + 5-Methylthio-D-ribose  (cytoplasm)
   Genes: GRMZM2G042269

24. S-adenosyl-L-methionine methylthioadenosine-lyase (1-aminocyclopropane-1-carboxylate-forming)
   S-Adenosyl-L-methionine -> 5'-Methylthioadenosine + 1-Aminocyclopropane-1-carboxylate  (cytoplasm)
   Genes: LOC100382527 [GRMZM2G030628] or LOC100384174 [GRMZM2G086882]

25. 1-aminocyclopropane-1-carboxylate oxygenase (ethylene-forming)
   Oxygen + Ascorbate + 1-Aminocyclopropane-1-carboxylate <-> 2 H2O + CO2 + Cyanide + Dehydroascorbate + Ethylene  (cytoplasm)
   Genes: LOC100283469 [GRMZM2G181227]

26. acetyl-CoA:L-serine O-acetyltransferase
   Acetyl-CoA + L-Serine -> CoA + O-Acetyl-L-serine  (cytoplasm)
   Genes: LOC100216845 [GRMZM2G047095]

27. L-cystathionine L-homocysteine-lyase (deaminating; pyruvate-forming)
   H2O + L-Cystathionine -> NH3 + Pyruvate + L-Homocysteine  (cytoplasm)
   Genes: LOC100170246 [GRMZM2G432801] or LOC542107 [GRMZM2G086845]

28. Succinyl-CoA:L-homoserine O-succinyltransferase
   Succinyl-CoA + L-Homoserine -> CoA + O-Succinyl-L-homoserine  (cytoplasm)
   Genes: LOC100273412 [GRMZM2G180982] and GRMZM2G001314 and LOC100274355 [GRMZM2G016958] and LOC100383476 [GRMZM2G003789] and LOC100282144 [GRMZM2G394311]

29. S-Adenosyl-L-methionine:DNA (cytosine-5-)-methyltransferase
   S-Adenosyl-L-methionine + DNA cytosine -> S-Adenosyl-L-homocysteine + H+ + DNA 5-methylcytosine  (cytoplasm)
   Genes: GRMZM2G076673

30. 5-(Methylthio)-2,3-dioxopentyl-phosphate phosphohydrolase (isomerizing)
   H2O + 2,3-Diketo-5-methylthiopentyl-1-phosphate <-> Orthophosphate + 1,2-Dihydroxy-5-(methylthio)pent-1-en-3-one  (cytoplasm)
   Genes: (LOC100501810 [GRMZM2G062151] or AC209987.4_FG002 [AC209987_DOT_4_FG002] or LOC103635008 [GRMZM2G075161] or LOC100194166 [GRMZM2G159353] or LOC100194166 [GRMZM2G159353] or LOC103636404 [GRMZM2G470442] or LOC103635008 [GRMZM2G075161] or LOC100384722 [GRMZM2G143235] or LOC100194166 [GRMZM2G159353] or LOC100194166 [GRMZM2G159353] or LOC100194166 [GRMZM2G159353] or LOC100194166 [GRMZM2G159353] or LOC100194166 [GRMZM2G159353] or LOC100194166 [GRMZM2G159353] or LOC100194166 [GRMZM2G159353] or LOC100194166 [GRMZM2G159353] or LOC100194166 [GRMZM2G159353] or LOC100194166 [GRMZM2G159353] or LOC100194166 [GRMZM2G159353] or LOC100194166 [GRMZM2G159353] or LOC100194166 [GRMZM2G159353] or LOC100194166 [GRMZM2G159353] or LOC100194166 [GRMZM2G159353] or LOC100193331 [GRMZM2G103773] or LOC100194166 [GRMZM2G159353] or LOC100281654 [GRMZM2G140915] or LOC100194166 [GRMZM2G159353] or LOC100194166 [GRMZM2G159353] or LOC100194166 [GRMZM2G159353] or GRMZM2G058925 or LOC100280087 [GRMZM2G015542] or LOC103635008 [GRMZM2G075161] or LOC103638801 [GRMZM2G013956] or LOC103638801 [GRMZM2G013956] or LOC103632819 [GRMZM2G431288] or GRMZM2G013357 or GRMZM2G013357 or GRMZM2G013357 or GRMZM2G013357 or GRMZM2G013357 or GRMZM2G013357 or GRMZM2G013357 or GRMZM2G013357 or GRMZM2G013357 or LOC100193602 [GRMZM2G057086] or LOC100193602 [GRMZM2G057086] or LOC100272666 [GRMZM2G012391] or LOC100126887 [GRMZM2G167986] or LOC100501739 [GRMZM2G013082] or LOC103635008 [GRMZM2G075161] or LOC103635008 [GRMZM2G075161] or LOC100194166 [GRMZM2G159353] or LOC100194166 [GRMZM2G159353] or LOC100194166 [GRMZM2G159353] or LOC100194166 [GRMZM2G159353] or GRMZM2G013357 or LOC100193331 [GRMZM2G103773] or LOC103635008 [GRMZM2G075161] or LOC100273063 [GRMZM2G070109] or GRMZM2G013357 or LOC100194166 [GRMZM2G159353] or LOC100273463 [GRMZM2G350020]) or AC205536.3_FG003 [AC205536_DOT_3_FG003] or LOC100191305 [GRMZM2G004161] or LOC103646156 [GRMZM2G078373] or AC210173.4_FG005 [AC210173_DOT_4_FG005] or LOC100384722 [GRMZM2G143235] or LOC100193331 [GRMZM2G103773] or GRMZM2G012966

31. 1,2-dihydroxy-5-(methylthio)pent-1-en-3-one:oxygen oxidoreductase (formate- and CO-forming)
   3 Oxygen + 2 1,2-Dihydroxy-5-(methylthio)pent-1-en-3-one <-> 4 Formate + 2 H+ + 3 CO + 2 3-(Methylthio)propionic acid  (cytoplasm)
   Genes: (LOC100501810 [GRMZM2G062151] or AC209987.4_FG002 [AC209987_DOT_4_FG002] or LOC103635008 [GRMZM2G075161] or LOC100194166 [GRMZM2G159353] or LOC100194166 [GRMZM2G159353] or LOC103636404 [GRMZM2G470442] or LOC103635008 [GRMZM2G075161] or LOC100384722 [GRMZM2G143235] or LOC100194166 [GRMZM2G159353] or LOC100194166 [GRMZM2G159353] or LOC100194166 [GRMZM2G159353] or LOC100194166 [GRMZM2G159353] or LOC100194166 [GRMZM2G159353] or LOC100194166 [GRMZM2G159353] or LOC100194166 [GRMZM2G159353] or LOC100194166 [GRMZM2G159353] or LOC100194166 [GRMZM2G159353] or LOC100194166 [GRMZM2G159353] or LOC100194166 [GRMZM2G159353] or LOC100194166 [GRMZM2G159353] or LOC100194166 [GRMZM2G159353] or LOC100194166 [GRMZM2G159353] or LOC100194166 [GRMZM2G159353] or LOC100193331 [GRMZM2G103773] or LOC100194166 [GRMZM2G159353] or LOC100281654 [GRMZM2G140915] or LOC100194166 [GRMZM2G159353] or LOC100194166 [GRMZM2G159353] or LOC100194166 [GRMZM2G159353] or GRMZM2G058925 or LOC100280087 [GRMZM2G015542] or LOC103635008 [GRMZM2G075161] or LOC103638801 [GRMZM2G013956] or LOC103638801 [GRMZM2G013956] or LOC103632819 [GRMZM2G431288] or GRMZM2G013357 or GRMZM2G013357 or GRMZM2G013357 or GRMZM2G013357 or GRMZM2G013357 or GRMZM2G013357 or GRMZM2G013357 or GRMZM2G013357 or GRMZM2G013357 or LOC100193602 [GRMZM2G057086] or LOC100193602 [GRMZM2G057086] or LOC100272666 [GRMZM2G012391] or LOC100126887 [GRMZM2G167986] or LOC100501739 [GRMZM2G013082] or LOC103635008 [GRMZM2G075161] or LOC103635008 [GRMZM2G075161] or LOC100194166 [GRMZM2G159353] or LOC100194166 [GRMZM2G159353] or LOC100194166 [GRMZM2G159353] or LOC100194166 [GRMZM2G159353] or GRMZM2G013357 or LOC100193331 [GRMZM2G103773] or LOC103635008 [GRMZM2G075161] or LOC100273063 [GRMZM2G070109] or GRMZM2G013357 or LOC100194166 [GRMZM2G159353] or LOC100273463 [GRMZM2G350020]) or AC205536.3_FG003 [AC205536_DOT_3_FG003] or LOC100191305 [GRMZM2G004161] or LOC103646156 [GRMZM2G078373] or AC210173.4_FG005 [AC210173_DOT_4_FG005] or LOC100384722 [GRMZM2G143235] or LOC100193331 [GRMZM2G103773] or GRMZM2G012966

32. 1,2-dihydroxy-5-(methylthio)pent-1-en-3-one:oxygen oxidoreductase (formate-forming)
   Oxygen + 1,2-Dihydroxy-5-(methylthio)pent-1-en-3-one <-> Formate + 2 H+ + 4-Methylthio-2-oxobutanoic acid  (cytoplasm)

Genes: LOC103634608, LOC100382527, LOC100384174, LOC100282652, LOC100384578, LOC100275493, LOC100283312, LOC100384165, LOC100280638, GRMZM2G348512, LOC100216845, LOC542598, LOC100274057, LOC100272982, LOC100273486, LOC100282098, LOC100279867, LOC103630432, GRMZM2G454425, LOC103638134, LOC100170246, LOC542107, ACG39857, GRMZM2G042269, LOC100273412, GRMZM2G001314, LOC100274355, LOC100383476, LOC100282144, LOC100285676, LOC100144301, LOC100383569, LOC100284572, NP_001150176, an1, GRMZM2G076673, LOC100283469, LOC100501810, AC209987.4_FG002, LOC103635008, LOC100194166, LOC103636404, LOC100384722, LOC100193331, LOC100281654, GRMZM2G058925, LOC100280087, LOC103638801, LOC103632819, GRMZM2G013357, LOC100193602, LOC100272666, LOC100126887, LOC100501739, LOC100273063, LOC100273463, AC205536.3_FG003, LOC100191305, LOC103646156, AC210173.4_FG005, GRMZM2G012966, LOC732747